EC 1.1.3.40: D-mannitol oxidase (BRENDA)
Reaction: D-mannitol + O2 = D-mannose + H2O2
Class: Oxidoreductases > Acting on the CH-OH group of donors > With oxygen as acceptor
Synonyms: D-arabitol oxidase, H2O2 generating mannitol oxidase, H2O2-generating mannitol oxidase, hydrogen peroxide-generating mannitol oxidase, mannitol oxidase, mannox, oxidase, mannitol

Protein:
- Arion lusitanicus [Knigge 2002]
- Arion empiricorum; terrestrial slug; Arion ater [Large 1993, Large 1994]
- aquatic snail, low levels; Biomphalaria glabrata [Vorhaben 1984]
- common garden snail; terrestrial snail; Cornu aspersum [Vorhaben 1986, Vorhaben 1984, Large 1994]
- terrestrial gastropod mollusc, slug; Arion lusitanicus, Limacus flavus [Large 1994]
- terrestrial slug; Arion ater [Malik 1987]

Reaction and mechanism:
- D-mannitol + O2 = D-mannose + H2O2 (stoichiometry, mannose/H2O2 = 0.86); Cornu aspersum [Vorhaben 1986]
- D-mannitol + O2 = D-mannose + H2O2 (utilization of the sugar alcohols generally proceeds by an initial oxidation, producing a hexose); Cornu aspersum [Vorhaben 1986]

Natural substrates and products:
- H2O2 generating at the surface of alimentary canal could have protective role against microorganisms; Arion ater [Malik 1987]
- because of high mannitol content of many plants, the herbivorous diet of terrestrial snails, and the association of mannitol oxidase with their digestive tract, the snail enzyme may represent a unique nutritional adaption of these and possibly other herbivorous molluscs; Cornu aspersum [Vorhaben 1986]
- mannitol is a common and abundant carbohydrate component of plant food consumed by terrestrial gastropods, the presence and properties of mannitol oxidase imply an unusual route for mannitol metabolism via mannitol oxidase, hexokinase and phosphomannose isomerase; Arion ater [Large 1993]
- naturally occuring polyols may be of nutritional value to herbivorous gastropod mollusc, mannitol oxidase plays a role in the metabolism of dietary sugar alcohols, gastropod molluscs derive nutritional benefit from ingestion of naturally orrurring polyols; Cornu aspersum [Vorhaben 1984]
- D-mannitol + O2 -> mannose + H2O2; Biomphalaria glabrata, Cornu aspersum, Arion ater, Arion lusitanicus, Limacus flavus [Vorhaben 1984, Large 1994]
- D-mannitol + O2 -> mannose + H2O2 (because of high mannitol content of many plants, the herbivorous diet of terrestrial snails, and the association of mannitol oxidase with their digestive tract, the snail enzyme may represent a unique nutritional adaption of these and possibly other herbivorous molluscs); Cornu aspersum [Vorhaben 1986]
- D-mannitol + O2 -> mannose + H2O2 (involvement in handling dietary mannitol); Arion ater [Malik 1987]
- D-mannitol + O2 -> mannose + H2O2 (mannitol is a common and abundant carbohydrate component of plant food consumed by terrestrial gastropods, the presence and properties of mannitol oxidase imply an unusual route for mannitol metabolism via mannitol oxidase, hexokinase and phosphomannose isomerase); Arion ater [Large 1993]
- D-mannitol + O2 -> mannose + H2O2 (mannitol oxidase plays an active role in the utilization of dietary mannitol); Cornu aspersum [Vorhaben 1984]

Substrates and products:
- L-arabinitol: not a substrate; Cornu aspersum [Vorhaben 1984]
- activity only with acyclic polyols; Cornu aspersum [Vorhaben 1986, Vorhaben 1984]
- configuration around carbon-2 and carbon-4 is critical for binding and reactivity, reactivity requires trans-configuration of the oxygens at carbons 2 and 4; Cornu aspersum [Vorhaben 1986]
- no or very poor activity with L-arabinitol, glycerol, ribitol, erythritol, inositol, aplha-glycerol-phosphate, xylitol, ascorbate, D-glucose and D-galactose; Cornu aspersum [Vorhaben 1986]
- ribitol and xylitol: no substrates; Cornu aspersum, Arion ater, Limacus flavus [Large 1994]
- substrate specificity; Cornu aspersum, Arion ater, Limacus flavus [Vorhaben 1986, Vorhaben 1984, Large 1994]
- utilization of the sugar alcohols generally proceeds by an initial oxidation, producing a hexose; Cornu aspersum [Vorhaben 1986]
- D,L-threitol + O2 -> ? + H2O2 (7% activity compared with D-arabinitol); Cornu aspersum [Vorhaben 1986]
- D-arabinitol + O2 -> arabinose + H2O2; Cornu aspersum [Vorhaben 1984]
- D-arabinitol + O2 -> arabinose + H2O2 (118% activity compared with D-mannitol); Arion ater [Large 1994]
- D-arabinitol + O2 -> arabinose + H2O2 (122% activity compared with D-mannitol); Cornu aspersum [Large 1994]
- D-arabinitol + O2 -> arabinose + H2O2 (136% activity compared with D-mannitol); Limacus flavus [Large 1994]
- D-arabinitol + O2 -> arabinose + H2O2 (arabitol); Cornu aspersum, Arion ater, Limacus flavus [Large 1994]
- D-arabinitol + O2 -> arabinose + H2O2 (best substrate); Cornu aspersum, Arion ater, Limacus flavus [Vorhaben 1986, Large 1994]
- D-glucitol + O2 -> D-glucose + H2O2 (19.1% activity compared with D-mannitol); Limacus flavus [Large 1994]
- D-glucitol + O2 -> D-glucose + H2O2 (19.4% activity compared with D-mannitol); Arion ater [Large 1994]
- D-glucitol + O2 -> D-glucose + H2O2 (20% activity compared with D-arabinitol); Cornu aspersum [Vorhaben 1986]
- D-glucitol + O2 -> D-glucose + H2O2 (26.5% activity compared with D-mannitol); Cornu aspersum [Large 1994]
- D-glucitol + O2 -> D-glucose + H2O2 (sorbitol); Cornu aspersum, Arion ater, Limacus flavus [Vorhaben 1986, Large 1994]
- D-glycero-D-galactoheptitol + O2 -> ? + H2O2 (9% activity compared with D-arabinitol); Cornu aspersum [Vorhaben 1986]
- D-glycero-D-galactoheptitol + O2 -> ? + H2O2 (perseitol); Cornu aspersum [Vorhaben 1986]
- D-mannitol + O2 -> mannose + H2O2; Arion ater, Cornu aspersum, Arion lusitanicus [Large 1993, Vorhaben 1984, Malik 1987, Knigge 2002]
- D-mannitol + O2 -> mannose + H2O2 (93% activity compared with D-arabinitol); Cornu aspersum [Vorhaben 1986]
- galactitol + O2 -> D-galactose + H2O2 (16% activity compared with D-arabinitol); Cornu aspersum [Vorhaben 1986]
- galactitol + O2 -> D-galactose + H2O2 (dulcitol); Cornu aspersum [Vorhaben 1986]

Cofactors:
- no evidence for a flavin or heme cofactor; Cornu aspersum [Vorhaben 1986]
- pyridine nucleotide or cytochrome c not required; Cornu aspersum [Vorhaben 1986]
- pyridine-nucleotide-independent; Cornu aspersum, Arion ater [Vorhaben 1984, Malik 1987]

Activators (+):
- no requirement or activation by sulfhydryl reagents, such as DTT; Cornu aspersum [Vorhaben 1986]

Inhibitors (-):
- no inhibition by cyanide and metal chelators such as EDTA; Cornu aspersum [Vorhaben 1986]
- Cd2+ (mannitol oxidase is inhibited by heavy metals more than other oxidases); Arion lusitanicus [Knigge 2002]
- deoxycholate (1% w/v: 36% inhibition, deoxycholate, 1%, readily releases membrane-bound activity, but is slightly inhibitory); Cornu aspersum [Vorhaben 1986]
- n-butanol (n-butyl alcohol); Cornu aspersum [Vorhaben 1986]
- Pb2+ (mannitol oxidase is inhibited by heavy metals more than other oxidases); Arion lusitanicus [Knigge 2002]
- Zn2+ (mannitol oxidase is inhibited by heavy metals more than other oxidases); Arion lusitanicus [Knigge 2002]

KM:
- 0.04 mM for O2 (oxygen, substrate: D-mannitol); Cornu aspersum [Vorhaben 1986]
- 13.7 mM for D-mannitol; Limacus flavus [Large 1994]
- 13.7 mM for D-mannitol (digestive gland); Cornu aspersum [Large 1994]
- 15.4 mM for D-mannitol; Arion ater [Large 1994]
- 15.4 mM for D-mannitol (digestive gland); Cornu aspersum [Large 1994]
- 17.3 mM for D-arabinitol (digestive gland); Cornu aspersum [Large 1994]
- 21.5 mM for D-arabinitol; Limacus flavus [Large 1994]
- 21.5 mM for D-arabinitol (digestive gland); Cornu aspersum [Large 1994]
- 5.2 mM for D-mannitol (digestive gland); Arion ater [Malik 1987]
- 5.9 mM for D-mannitol; Cornu aspersum [Vorhaben 1986]
- 54.6 mM for D-arabinitol; Arion ater [Large 1994]
- 54.6 mM for D-arabinitol (digestive gland); Cornu aspersum [Large 1994]
- 9.3 mM for D-mannitol (digestive gland); Cornu aspersum [Large 1994]

Specific activity:
- 0.0137 µmol/min/mg (esophagus and crop); Cornu aspersum [Vorhaben 1984]
- 0.984 µmol/min/mg; Cornu aspersum [Vorhaben 1986]

Localisation:
- analytical subcellular fractionation experiments; Cornu aspersum, Arion ater, Arion lusitanicus, Limacus flavus [Large 1994]
- histochemical and biochemical localization; Cornu aspersum, Arion ater, Arion lusitanicus, Limacus flavus [Vorhaben 1984, Large 1994]
- not in mitochondria or peroxisomes; Arion ater [Malik 1987]
- subcellular localization; Arion ater, Cornu aspersum, Arion lusitanicus, Limacus flavus [Large 1993, Malik 1987, Large 1994]
- Golgi membrane; Arion ater [Malik 1987]
- Golgi membrane (associated with inner wall surrounding the lumen); Cornu aspersum [Vorhaben 1984]
- Golgi membrane (membrane-bound); Cornu aspersum, Arion ater [Vorhaben 1986, Vorhaben 1984, Malik 1987]
- Golgi membrane (smooth membrane); Arion ater [Malik 1987]
- Golgi membrane (tentatively identified as Golgi or plasma membrane); Arion ater [Malik 1987]
- mannosome (in alimentary system the enzyme is associated with its own subcellular membrane system of unique tubular morphology, most likely representing a structural modification of the endoplasmic reticulum, termed mannosomes); Arion lusitanicus [Knigge 2002]
- mannosome (the enzyme from the snails Helix aspersa, Arion ater and Arion lucitanicus is found in a specialised tubular distinct organelle that has been termed the mannosome, they commonly have a hexagonal arrangement surrounded by smooth membrane and enclose a central tubule); Arion ater, Cornu aspersum, Arion lusitanicus [Large 1993, Large 1994]
- mitochondrion; Cornu aspersum, Biomphalaria glabrata, Arion ater [Vorhaben 1986, Vorhaben 1984, Malik 1987]
- mitochondrion (not in mitochondria or peroxisomes); Arion ater [Malik 1987]
- smooth endoplasmic reticulum; Arion ater [Malik 1987]

Source tissue:
- enzyme concentrated within alimentary canal and digestive gland with highest specific activity in crop; Cornu aspersum [Vorhaben 1984]
- not in albumen gland, buccal mass, heart and hemolymph; Cornu aspersum [Vorhaben 1984]
- occurs in several tissues in terrestrial snails, concentrated within the alimentary tract and digestive glands with highest activity in the crop; Cornu aspersum [Vorhaben 1986]
- tissue distribution; Cornu aspersum [Vorhaben 1984]
- alimentary canal; Cornu aspersum, Arion lusitanicus [Vorhaben 1986, Vorhaben 1984, Large 1994, Knigge 2002]
- columella muscle (very poor); Cornu aspersum [Vorhaben 1984]
- crop; Arion ater [Malik 1987]
- crop (highest activity); Cornu aspersum [Vorhaben 1986, Vorhaben 1984]
- digestive gland; Arion ater, Biomphalaria glabrata, Cornu aspersum, Arion lusitanicus, Limacus flavus [Large 1993, Vorhaben 1984, Malik 1987, Large 1994]
- digestive gland (hepatopancreas); Cornu aspersum [Vorhaben 1986, Vorhaben 1984]
- digestive gland (substantial activity); Cornu aspersum [Vorhaben 1984]
- esophagus (highest activity); Cornu aspersum [Vorhaben 1984]
- excretory gland (excretory gland); Arion ater [Malik 1987]
- excretory gland (substantial activity); Cornu aspersum [Vorhaben 1984]
- foot muscle (very poor); Cornu aspersum [Vorhaben 1984]
- gut; Cornu aspersum, Arion ater [Vorhaben 1984, Malik 1987, Large 1994]
- gut (inner lining of lumen of the gut); Cornu aspersum [Vorhaben 1986]
- intestine; Cornu aspersum [Vorhaben 1984]
- mantle cavity; Cornu aspersum [Vorhaben 1984]
- ovotestis; Cornu aspersum [Vorhaben 1984]
- reproductive system (poor); Cornu aspersum [Vorhaben 1984]
- stomach (substantial activity); Cornu aspersum [Vorhaben 1984]

Post-translational modification:
- no modification (not a glycoprotein, the presence of amino sugar residues cannot be ruled out); Cornu aspersum [Vorhaben 1986]

Subunits:
- oligomer (presence of a predominant peptide at 68000-70000 Da, faster migrating fainter bands at 58000-60000 Da, SDS-PAGE); Arion ater [Large 1993]
- oligomer (two major peptides, one, possibly a doublet, of 68000 Da and the other of higher mass. Two faint, faster moving peptides located between 45000 and 68000 Da, SDS-PAGE); Cornu aspersum, Arion ater [Vorhaben 1986, Large 1993]

Molecular weight:
- mannitol oxidase activity elutes near the void volume of Sephacryl S300 columns which suggests a high molecular weight; Cornu aspersum [Vorhaben 1986]

pH optimum:
- alkaline pH-optimum; Cornu aspersum [Vorhaben 1986]
- pI: 5.4-5.6; Cornu aspersum [Vorhaben 1986]
- 7.4 (assay at); Arion ater [Malik 1987]
- 8 (assay at); Cornu aspersum [Vorhaben 1984]
- 8-8.5 (alkaline pH-optimum); Cornu aspersum [Vorhaben 1986]

pH range:
- 6.5-10 (at pH 6.5 and pH 10.0: about 50% of maximum activity); Cornu aspersum [Vorhaben 1986]

Temperature optimum:
- 23 °C (assay at); Cornu aspersum, Arion ater, Arion lusitanicus, Limacus flavus [Large 1994]
- 25 °C (assay at); Cornu aspersum, Arion ater [Vorhaben 1986, Vorhaben 1984, Malik 1987]

pH stability:
- enzyme relatively stable at alkaline pH; Cornu aspersum [Vorhaben 1986]
- 11 (enzyme relatively stable at alkaline pH, pH 11: 30% of maximum activity remains); Cornu aspersum [Vorhaben 1986]

Stability:
- addition of EDTA and/or DTT does not appreciably improve stability; Cornu aspersum [Vorhaben 1986]
- glycerol stabilizes; Cornu aspersum [Vorhaben 1986]

Storage:
- -20°C, 20% glycerol, one week, remains active; Cornu aspersum [Vorhaben 1986]
- 5°C, Tris buffer, 10% glycerol, 4 days, 35% activity retained; Cornu aspersum [Vorhaben 1986]
- 5°C, Tris buffer, 20% glycerol, 4 days, 69% activity retained; Cornu aspersum [Vorhaben 1986]

Purification:
- partial; Cornu aspersum [Vorhaben 1984]
- solubilization and partial purification. Both ionic and non-ionic as well as zwitterionic detergents are effective in solubilizing mannitol oxidase, deoxycholate, 1%, readily releases membrane-bound activity, but is slightly inhibitory; Cornu aspersum [Vorhaben 1986]

Names used:
- mannox; Arion lusitanicus [Knigge 2002]

References:
[Vorhaben 1986] Vorhaben, J.E.; Smith, D.D., Jr.; Campbell, J.W. Mannitol oxidase: partial purification and characterization of the membrane-bound enzyme from the snail Helix aspersa (1986), Int. J. Biochem., 18, 337-344.
[Large 1993] Large, A.T.; Jones, C.J.P.; Connock, M.J. The association of mannitol oxidase with a distinct organelle in the digestive gland of the terrestrial slug Arion ater (1993), Protoplasma, 175, 93-101.
[Vorhaben 1984] Vorhaben, J.E.; Smith, D.D., Jr.; Campbell, J.W. Histochemical and biochemical localization of mannitol oxidase in the snail Helix aspersa (1984), J. Exp. Zool., 231, 157-160.
[Malik 1987] Malik, Z.; Jones, C.J.P.; Connock, M.J. Assay and subcellular localization of H2O2 generating mannitol oxidase in the terrestrial slug Arion ater (1987), J. Exp. Zool., 242, 9-15.
[Large 1994] Large, A.T.; Connock, M.J. Centrifugal evidence for association of mannitol oxidase with distinct organelles ("mannosomes") in the digestive gland of several species of terrestrial gastropod mollusc (1994), Comp. Biochem. Physiol. A, 107, 621-629.
[Knigge 2002] Knigge, T.; Mann, N.; Parveen, Z.; Perry, C.; Gernhofer, M.; Triebskorn, R.; Kohler, H.R.; Connock, M. Mannosomes: a molluscan intracellular tubular membrane system related to heavy metal stress? (2002), Comp. Biochem. Physiol. C, 131, 259-269.